# dimethylallyl-diphosphate:isopentenyl-diphosphate dimethylallyltranstransferase
KEGG reaction R01658

Equation:
Dimethylallyl diphosphate + Isopentenyl diphosphate <=> Diphosphate + Geranyl diphosphate

Compounds:
Diphosphate (C00013, H4P2O7)
Isopentenyl diphosphate (C00129, C5H12O7P2)
Dimethylallyl diphosphate (C00235, C5H12O7P2)
Geranyl diphosphate (C00341, C10H20O7P2)

Substrate-product pairs:
Isopentenyl diphosphate / Geranyl diphosphate (RC00279)

Pathways:
Terpenoid backbone biosynthesis (map00900)
Biosynthesis of various other secondary metabolites (map00997)
Metabolic pathways (map01100)
Biosynthesis of secondary metabolites (map01110)

Modules:
C10-C20 isoprenoid biosynthesis, bacteria (M00364)
C10-C20 isoprenoid biosynthesis, archaea (M00365)
C10-C20 isoprenoid biosynthesis, plants (M00366)
C10-C20 isoprenoid biosynthesis, non-plant eukaryotes (M00367)
Cyclooctatin biosynthesis, dimethylallyl-PP + isopentenyl-PP => cyclooctatin (M00921)

Enzymes:
dimethylallyltranstransferase (EC 2.5.1.1)

Orthologs:
farnesyl diphosphate synthase (FDPS, K00787): human FDPS; budding yeast ERG20; Arabidopsis FPS2, FPS1
farnesyl diphosphate synthase (ispA, K00795): E. coli ispA
geranylgeranyl diphosphate synthase, type III (GGPS1, K00804): human GGPS1; budding yeast BTS1
geranylgeranyl diphosphate synthase, type I (idsA, K13787)
geranylgeranyl diphosphate synthase, type II (GGPS, K13789): Arabidopsis GGPS6, AT2G18620, GGPS4, GGPS2, AT3G14510, AT3G14530, GGPS3, AT3G20160, AT3G29430, AT3G32040, GGPS1, GGR
geranyl diphosphate synthase (GPS, K14066): Arabidopsis GPS1

Cross-references:
RHEA: 22411
